Relations of Homo sapiens NPFFR2 in PhosphoSitePlus, through Pathway Commons

NPFFR2 has its phosphorylation controlled by GRK2 [PMID 25326382].